Organism: Homo sapiens

Regulation collected from pathway and interaction resources:
1. LHX3 (LIM/homeobox protein Lhx3) acts on [this gene product] [SPIKE; PMID 10598593]
2. LHX4 (LIM/homeobox protein Lhx4) acts on [this gene product] [SPIKE; PMID 18073311]
3. Signalling regulators without a cited paper, each activates [this gene product]: PRKCA, PRKCB, PRKCG [KEGG-MEDICUS]; TRH [Wang]
4. POU1F1 (Pituitary-specific positive transcription factor 1) induces transcription of [this gene product] [ExTRI, NTNU.Curated, Pavlidis2021, SIGNOR, TRRUST, DoRothEA confidence D; PMID 10652292, 10931853, 12385825, 12655183, 16396960, 16901973, 17244762, 18594277, 18653712, 19103719, 19556346, 19887646, 21533184, 22634956, 7529501, 7876215, 8036746, 8226861, 8276142, 8407911, 8550592, 8879985, 8910541, 9167960, 9207961, 9305891, 9973253]
5. GATA2 (Endothelial transcription factor GATA-2) induces transcription of [this gene product] [ExTRI, NTNU.Curated, Pavlidis2021, SIGNOR, TRRUST, DoRothEA confidence D; PMID 12385825, 16396960, 17244762, 18594277, 18653622, 19103719, 20838640, 21533184, 9305891]
6. THRB (Thyroid hormone receptor beta) represses transcription of [this gene product] [ExTRI, NTNU.Curated; PMID 16216492, 22570333, 24055033]
7. LHX2 (LIM/homeobox protein Lhx2) induces transcription of [this gene product] [ExTRI, Pavlidis2021, TRRUST, DoRothEA confidence D; PMID 17446187, 22535646]
8. RARA (Retinoic acid receptor alpha) induces transcription of [this gene product] [ExTRI, NTNU.Curated; PMID 7835286, 9296372]
9. FOXP3 (Forkhead box protein P3) regulates transcription of [this gene product] [HTRIdb; PMID 20554955]
10. NR1D1 (Nuclear receptor subfamily 1 group D member 1) represses transcription of [this gene product] [ExTRI, NTNU.Curated; PMID 24794873]
11. POU2F1 (POU domain, class 2, transcription factor 1) represses transcription of [this gene product] [ExTRI, NTNU.Curated; PMID 8754837]
12. RXRB (Retinoic acid receptor RXR-beta) induces transcription of [this gene product] [ExTRI, NTNU.Curated; PMID 7835286]
13. SMAD4 (SMAD family member 4) induces transcription of [this gene product] [ExTRI, NTNU.Curated; PMID 15345675]
14. TGFB1 (Transforming growth factor beta-1 proprotein) represses transcription of [this gene product] [SIGNOR; PMID 14623893]
15. Transcription factors without a cited paper, each regulates transcription of [this gene product]: LHX3 [ARACNe-GTEx, TFe, DoRothEA confidence A]; LHX4 [TFe, DoRothEA confidence A]
16. Small molecules without a cited paper, each acts on [this gene product]: 3385, 4033 [CancerDrugsDB]
17. Binding partners, no direction known: CGA [HINT, HPRD, NetPath; PMID 35940204, 35940205, 3839756, 5002675, 20181794, 3398850]

Intercellular roles and location: extracellular, intracellular, ligand, secreted
SIGNOR pathways: Thyroid Hormone Metabolism; Thyroid cancer
NetPath pathways: Thyroid-stimulating hormone (TSH)

Target: TSHB
Identifier: P01222
Protein name: Thyrotropin subunit beta